A biochemical reaction

Equation:
Acetyl-CoA + Rhazimol <=> CoA + Akuammiline

Compounds:
- CoA (C00010, C21H36N7O16P3S)
- Acetyl-CoA (C00024, C23H38N7O17P3S)
- Rhazimol (C22950, C21H24N2O3)
- Akuammiline (C22951, C23H26N2O4)

Pathways:
- Indole alkaloid biosynthesis (map00901)
- Biosynthesis of secondary metabolites (map01110)

The reaction described above: acetyl-CoA:rhazimol O-acetyltransferase
KEGG reaction R13362

Enzymes:
- akuammiline synthase (EC 2.3.1.322)

Orthologs:
- akuammiline synthase 1 (AKS1, K27839)
- akuammiline synthase 2 (AKS2, K27840)
